# FGFR1 (fibroblast growth factor receptor 1)

Organism: Homo sapiens
Source: Phospho.ELM

Substrates and sites (5):
- BCAR1 (BCAR1 scaffold protein, Cas family member): Y128 PTPSKAQQGLYQVPGPSPQFQ; Y249 HLLAPGPQDIYDVPPVRGLLP; Y306 GLPPSNHHAVYDVPPSVSKDV; Y327 PDGPLLREETYDVPPAFAKAK; Y410 ADGGVVDSGVYAVPPPAEREA; PMID 12601080
- FGFR1 (fibroblast growth factor receptor 1): Y154 TKPNRMPVAPYWTSPEKMEKK; Y280 GSNVEFMCKVYSDPQPHIQWL; Y307 GSKIGPDNLPYVQILKTAGVN; Y463 GTPMLAGVSEYELPEDPRWEL; Y583 LQARRPPGLEYCYNPSHNPEE; Y585 ARRPPGLEYCYNPSHNPEEQL; Y605 LSSKDLVSCAYQVARGMEYLA; Y653 GLARDIHHIDYYKKTTNGRLP; Y654 LARDIHHIDYYKKTTNGRLPV; Y730 DKPSNCTNELYMMMRDCWHAV; Y766 RIVALTSNQEYLDLSMPLDQY; PMID 12601080, 8622701
- RPS6KA3 (ribosomal protein S6 kinase A3): Y707 HLVKGAMAATYSALNRNQSPV; PMID 12601080
- SYNCRIP (synaptotagmin binding cytoplasmic RNA interacting protein): Y373 KLERVKKLKDYAFIHFDERDG; PMID 12601080
- CTTN (cortactin): Y446 PVSGTEPEPVYSMEAADYREA; PMID 12601080
